Organism: Homo sapiens
Source: miRTarBase
Content: experimentally tested microRNA to target interactions; genes are those of the organism named

Weak evidence from HITS-CLIP, PMID 19536157 (11):
- BFAR (bifunctional apoptosis regulator)
- CRAMP1 (cramped chromatin regulator 1)
- ELN (elastin)
- KLHL36 (kelch like family member 36)
- NFATC2IP (nuclear factor of activated T cells 2 interacting protein)
- SKOR1 (SKI family transcriptional corepressor 1)
- SLC38A1 (solute carrier family 38 member 1)
- STPG1 (sperm tail PG-rich repeat containing 1)
- TMEM218 (transmembrane protein 218)
- TRAPPC3L (trafficking protein particle complex subunit 3L)
- ULK2 (unc-51 like autophagy activating kinase 2)

Weak evidence from HITS-CLIP, PMID 23313552 (9):
- LLGL1 (LLGL scribble cell polarity complex component 1)
- TM4SF1 (transmembrane 4 L six family member 1)
- INMT (indolethylamine N-methyltransferase)
- ANP32B (acidic nuclear phosphoprotein 32 family member B)
- FBXO45 (F-box protein 45)
- LRTOMT (leucine rich transmembrane and O-methyltransferase domain containing)
- C11orf58 (chromosome 11 open reading frame 58)
- MNT (MAX network transcriptional repressor)
- ZNF641 (zinc finger protein 641)

Weak evidence from HITS-CLIP, PMID 23824327 (14):
- ABI2 (abl interactor 2)
- AFG2A (AAA ATPase AFG2A)
- ARMH3 (armadillo like helical domain containing 3)
- CAPZA2 (capping actin protein of muscle Z-line subunit alpha 2)
- CEP97 (centrosomal protein 97)
- CERT1 (ceramide transporter 1)
- DSN1 (DSN1 component of MIS12 kinetochore complex)
- PCNP (PEST proteolytic signal containing nuclear protein)
- PLEKHA1 (pleckstrin homology domain containing A1)
- PMPCA (peptidase, mitochondrial processing subunit alpha)
- PPP1R15A (protein phosphatase 1 regulatory subunit 15A)
- SACK1F (scaffolding CK1 anchoring protein F)
- ZNF107 (zinc finger protein 107)
- ZNF445 (zinc finger protein 445)

Weak evidence from HITS-CLIP, PMID 27418678 (1):
ZSWIM1

Weak evidence from PAR-CLIP, PMID 20371350 (5):
- CNNM4 (cyclin and CBS domain divalent metal cation transport mediator 4)
- SPRING1 (SREBF pathway regulator in golgi 1)
- TOB2 (transducer of ERBB2, 2)
- TPCN2 (two pore segment channel 2)
- ZNF703 (zinc finger protein 703)

Weak evidence from PAR-CLIP, PMID 21572407 (4):
- H2BC21 (H2B clustered histone 21)
- ITGA2 (integrin subunit alpha 2)
- ULK1 (unc-51 like autophagy activating kinase 1)
- ALOX15 (arachidonate 15-lipoxygenase)

Weak evidence from PAR-CLIP, PMID 22012620 (1):
MTRNR2L7

Weak evidence from PAR-CLIP, PMID 23446348 (18):
MAGI3, METTL14, CRCP, H3C10, SGMS2, H2AC7, H2AC11, H2AC8, H2AC19, SREK1IP1, H2AC18, H2AC20, H3-4, VEGFA, H2BC7, H1-4, H2BC26, H3C2

Weak evidence from PAR-CLIP, PMID 23592263 (33):
APEX1, ARMCX6, BCL7A, BICDL1, CCDC9B, CHAC1, CPSF7, CSNK1E, CYP4A11, CYP4A22, DNLZ, H3C14, H3C15, HIC2, KLF16, MRRF, NFIC, NFIX, NLRP6, PACSIN1, PHF19, PRRT2, RMI1, RNF121, RNPS1,
SESTD1, SETD5, SLC35H1, SNAPIN, TAOK1, TPM3, TRAF6, UBTF

Weak evidence from PAR-CLIP, PMID 24398324 (2):
- MAPK6 (mitogen-activated protein kinase 6)
- FZD6 (frizzled class receptor 6)

Weak evidence from PAR-CLIP, PMID 26701625 (25):
CCND1 KMT2A FOSL1 SECISBP2L CDKN1A S100A16 DAB2IP MAFK SIRPA ARHGDIA PTPN1 PTMA MTSS2 ADRM1 OGDH SMCR8 PLEC FZR1 PABPN1 NUCB1 NUP62 PTPN9 DIAPH1 CASKIN2 TMEM54

Weak evidence from PAR-CLIP, PMID 27292025 (9):
- ACOX1 (acyl-CoA oxidase 1)
- ANKFY1 (ankyrin repeat and FYVE domain containing 1)
- CLPB (ClpB family mitochondrial disaggregase)
- PLEKHG3 (pleckstrin homology and RhoGEF domain containing G3)
- PTGES3L (prostaglandin E synthase 3 like)
- RAB5B (RAB5B, member RAS oncogene family)
- RHOF (ras homolog family member F, filopodia associated)
- VDR (vitamin D receptor)
- ZNF747 (zinc finger protein 747)

microRNA: hsa-miR-4483
